A KEGG ortholog group

Pathways
  Photosynthesis - antenna proteins (map00196)
  Metabolic pathways (map01100)

Functional classification
  KEGG Orthology (KO) > Brite Hierarchies > Protein families: metabolism > Photosynthesis proteins
  Photosynthesis proteins > Antenna proteins > Phycobilisome - Cyanobacteria, Red alga [OT] > Allophycocyanin (AP)

Name of this ortholog: phycobilisome core linker protein
KEGG ortholog K02094
Symbol: apcC

Genes in model organisms
  Synechocystis sp. PCC 6803: apcC
